Pathway figure: Schematic depiction of the S
Paper: Genomic Analysis of PIS1 Gene Expression. Mary E. Gardocki, et al. Eukaryot Cell. 2005 Mar;4(3):604-614. PMC1087795, FIG. 1
Possible Homo sapiens genes, matched automatically to the figure's text: GPD1, GPD2, PSD2, PC

Caption: Schematic depiction of the S. cerevisiae phospholipid biosynthetic pathway. The CDP-choline pathway, also known as the “Kennedy” and “salvage pathway,” is noted by a broken arrow. Genes are designated in boldface and italic type. Abbreviations: DHA, dihydroxyacetone; DHAP, dihydroxyacetone phosphate; PA, phosphatidic acid; DGPP, diacylglycerol pyrophosphate; DAG, diacylglcerol.
